Osteoclast signaling
Organism: Homo sapiens. WikiPathways WP12.
Classified as: signaling pathway pertinent to development; osteoclast; signaling pathway

Signaling pathways involved in osteoclast activation. 

Proteins on this pathway have targeted assays available via the CPTAC Assay Portal.

Interactions (the order is not curated; it follows the arrows of the diagram):
1. H⁺ leads to OGR1 (GPR68)
2. OGR1 (GPR68) leads to Osteoclast activation
3. OPG (TNFRSF11B) inhibits RANK ligand (TNFSF11)
4. RANK ligand (TNFSF11) leads to RANK (TNFRSF11A)
5. RANK (TNFRSF11A) leads to AIMP2
6. RANK (TNFRSF11A) leads to MAPK8
7. IFN-b (IFNB1) leads to Type 1 interferon receptor (IFNAR1)
8. Cathepsin K (CTSK) leads to Cathepsin K (CTSK)
9. TRAP (ACP5) leads to TRAP (ACP5)
10. H⁺ -- H⁺
11. Ca²⁺ -- Ca²⁺
12. Na⁺ -- Na⁺

Also drawn, without a connecting line: 2xPDGFB complex; TRPV (TRPV5); H+ ATPase (ATP6V1G1); b3 integrin (ITGB3); Na+/H+ transporter (SLC9A1); Osteopontin (SPP1); Pi

Genes and proteins (16): TNFRSF11B, PDGFB, TRPV5, TNFSF11, AIMP2, ACP5, CTSK, IFNB1, SLC9A1, ATP6V1G1, MAPK8, TNFRSF11A, IFNAR1, ITGB3, GPR68, SPP1

Metabolites: Ca²⁺ (PubChem-compound 271), H⁺ (PubChem-compound 1038), Pi (CHEBI:35780), Na⁺ (HMDB0000588)

Diagram labels: PDGF-BB complex; Osteoclast; Bone
References:
- Boyle WJ et al. (2003) Osteoclast differentiation and activation. Nature. PMID 12748652